A KEGG ortholog group

## Reactions catalysed
2-cis,6-trans-Farnesyl diphosphate + n Isopentenyl diphosphate <=> n Diphosphate + trans,polycis-Polyprenyl diphosphate (R09731)

## Pathways
Terpenoid backbone biosynthesis (map00900)
Biosynthesis of secondary metabolites (map01110)

## Functional classification
Enzymes > 2. Transferases > 2.5  Transferring alkyl or aryl groups, other than methyl groups > 2.5.1  Transferring alkyl or aryl groups, other than methyl groups (only sub-subclass identified to date) > 2.5.1.88  this ortholog [(2Z,6E)-farnesyl diphosphate specific]

The ortholog described above: trans,polycis-polyprenyl diphosphate synthase
KEGG ortholog K21273
EC: 2.5.1.88

## Cross-references
COG: COG0020

## References
Ambo T et al. Cloning and functional analysis of cis-prenyltransferase from Thermobifida fusca. J Biosci Bioeng 107:620-2 (2009) doi:10.1016/j.jbiosc.2009.02.006
